KRT7: pathway-derived functional interactions
Reactome functional interaction network. Organism: Homo sapiens.

KRT7 is functionally linked, without direction, to [same complex, shared input] KRT10, KRT12, KRT13, KRT14, KRT15, KRT16, KRT17, KRT18, KRT19, KRT20, KRT23, KRT24, KRT25, KRT26, KRT27, KRT28, KRT31, KRT32, KRT33A, KRT33B, KRT34, KRT35, KRT36, KRT37, KRT38, KRT39, KRT40, KRT9.